MNXR191662: reaction in the MetaNetX namespace

Reaction: deoxynivalenol (MNXM1108438) + H(+) (MNXM1) + acetate (MNXM26) = 15-acetyldeoxynivalenol (MNXM164059) + H2O (WATER)
Mass and charge balanced.
Compounds:
- deoxynivalenol (MNXM1108438; metacycM:CPD-18421), C15H20O6, charge 0, SMILES CC1=C[C@H]2O[C@@H]3[C@H](O)C[C@@](C)(C34CO4)[C@@]2(CO)[C@H](O)C1=O
- H(+) (MNXM1; mnx:PROTON), H, charge 1, SMILES [H+]
- acetate (MNXM26; chebi:30089), C2H3O2, charge -1, SMILES CC(=O)[O-]
- 15-acetyldeoxynivalenol (MNXM164059; metacycM:CPD-18420), C17H22O7, charge 0, SMILES CC(=O)OC[C@]12[C@H](O)C(=O)C(C)=C[C@H]1O[C@@H]1[C@H](O)C[C@@]2(C)C12CO2
- H2O (WATER; mnx:WATER), H2O, charge 0, SMILES [H]O[H]
EC numbers: 3.1.1

The same reaction in each source database:
- MetaCyc RXN-17048: 15-acetyldeoxynivalenol + H2O => deoxynivalenol + acetate + H+
